STK17A (Homo sapiens): relations recorded in Comparative Toxicogenomics Database
Pathway Commons computed the links between genes from records about chemicals. Many just mean that two genes share a chemical or a treatment in the cited papers.

STK17A catalyses a step that precedes the step catalysed by IL1B [PMID 21489989].
STK17A changes the state of ATP5PF [PMID 15949477, 21489989]; BCL2 [PMID 17136320, 21489989]; BID [PMID 19464277, 21489989, 23660334]; CASP3 [PMID 19464277, 21489989, 23660334, 26884717]; IL2 [PMID 21489989, 22429591]; MMP2 [PMID 11929863, 17561096, 21489989]; PARP1 [PMID 21489989, 24100277]; PRNP [PMID 19697239, 21489989]; PTK2 [PMID 16124896, 17888894, 19464277, 21489989, 22440610, 22710416 and 2 more]; TP53 [PMID 8327466, 10202145, 10570149, 10656795, 10673500, 10673501 and 111 more].
STK17A controls consumption of ethanol [PMID 21489989].
STK17A controls expression of MT1H; MT1M; MT1X.
STK17A controls production of reactive oxygen species [PMID 21489989].
STK17A has its expression controlled by NOG [PMID 27188386]; TP53.
STK17A has its state changed by SLC31A1 [PMID 21489989, 25594011].
STK17A is affected by (-)-epigallocatechin 3-gallate [PMID 22079256]; 17beta-estradiol [PMID 21826169, 31614463]; 2,3,7,8-tetrachlorodibenzodioxine; Arsenic Trioxide [PMID 22521957]; BKM120 [PMID 36139627]; Delta(9)-tetrahydrocannabinol [PMID 29691375]; FR900359 [PMID 37730182]; Lactic Acid [PMID 30851411]; N(alpha)-methyl-L-tryptophan [PMID 31054353]; Resveratrol [PMID 15767336]; Vanadium [PMID 19000753]; Zinc deficiency [PMID 18593933]; aflatoxin B1 [PMID 20106945, 21641981, 22100608, 27153756]; all-trans-retinoic acid [PMID 33167477]; aristolochic acid A [PMID 33212167]; atrazine [PMID 22378314, 25929836, 31315571]; avobenzone [PMID 31016361]; benzo[a]pyrene [PMID 20064835, 21632981, 26238291, 32234424]; benzo[a]pyrene diol epoxide I [PMID 17944540, 26238291]; bisphenol A [PMID 29275510]; caffeine [PMID 35688186]; carbamazepine [PMID 25979313]; cisplatin [PMID 21489989]; cobalt dichloride [PMID 19376846]; cyclosporin A [PMID 20106945, 25562108].
STK17A is affected by cylindrospermopsin [PMID 24921660]; dicrotophos [PMID 28302478]; dorsomorphin [PMID 27188386]; doxorubicin [PMID 25529476]; ethyl methanesulfonate [PMID 23649840]; ethylparaben [PMID 37690743]; fluvastatin [PMID 16996129]; formaldehyde [PMID 23649840]; glycidyl methacrylate [PMID 36641056]; hydrogen peroxide [PMID 18951874]; leflunomide [PMID 28988120]; mercury dibromide [PMID 26272509, 27188386]; methyl methanesulfonate [PMID 23649840]; methylmercury chloride [PMID 28001369]; nickel atom [PMID 24768652, 25583101]; oxaliplatin [PMID 17762391]; p-chloromercuribenzoic acid [PMID 26272509, 27188386]; paracetamol [PMID 21420995, 22230336]; phenylmercury acetate [PMID 26272509, 27188386]; piroxicam [PMID 21858171]; potassium chromate [PMID 22079256]; propanal [PMID 26079696]; quercetin [PMID 21632981]; sotorasib [PMID 36139627]; sulforaphane [PMID 26833863].
STK17A is affected by trametinib [PMID 36139627]; valproic acid [PMID 19101580, 23179753, 24383497, 24935251, 25979313, 26272509 and 2 more]; vorinostat [PMID 27188386]; zoledronic acid [PMID 16996129].
STK17A is in a complex with TP53.